Curated chemical-gene interactions, Comparative Toxicogenomics Database
Organism: Rattus norvegicus

The compound results in increased expression of mRNA:
- Bdnf, Creb1, Ntrk2 (PMID 8601816)

The compound results in increased phosphorylation of protein:
- Akt1 (PMID 18276108)
- Creb1 (PMID 10908723)

The compound results in decreased activity of protein:
- Pde4a, Pde4b (PMID 31195342)

The compound results in increased activity of protein:
- Edn1 (PMID 15464066)

The compound results in increased expression of protein:
- Rapgef3 (PMID 18276108)

The compound results in decreased expression of protein:
- Tnf (PMID 15231041)

Interactions in context:
- 2-(4-morpholinyl)-8-phenyl-4H-1-benzopyran-4-one inhibits the reaction [the compound promotes the reaction [Nitroprusside results in increased phosphorylation of AKT1 protein]] (PMID 18276108)
- RAPGEF3 mutant form inhibits the reaction [the compound results in increased phosphorylation of AKT1 protein] (PMID 18276108)
- the compound promotes the reaction [Nitroprusside results in increased phosphorylation of AKT1 protein] (PMID 18276108)
- the compound inhibits the reaction [Manganese results in increased expression of BAX protein] (PMID 31161640)
- [the compound co-treated with Pentoxifylline] inhibits the reaction [Streptozocin results in increased expression of BCL2 protein] (PMID 37431890)
- the compound inhibits the reaction [Manganese results in decreased expression of BCL2 protein] (PMID 31161640)
- the compound inhibits the reaction [Manganese results in decreased expression of BDNF protein] (PMID 31161640)
- the compound promotes the reaction [Imipramine results in increased expression of BDNF mRNA] (PMID 8601816)
- [the compound co-treated with Pentoxifylline] inhibits the reaction [Streptozocin results in increased cleavage of CASP3 protein] (PMID 37431890)
- the compound inhibits the reaction [Streptozocin results in increased cleavage of CASP3 protein] (PMID 37431890)
- the compound inhibits the reaction [Manganese results in increased activity of CASP8 protein] (PMID 31161640)
- the compound inhibits the reaction [Oxygen results in increased expression of CCL2 protein] (PMID 18941502)
- the compound promotes the reaction [FSHB protein results in increased expression of CEBPB protein] (PMID 25253736)
- 2-(4-morpholinyl)-8-phenyl-4H-1-benzopyran-4-one inhibits the reaction [the compound promotes the reaction [Nitroprusside results in increased phosphorylation of CREB1 protein]] (PMID 18276108)
- the compound inhibits the reaction [Manganese results in decreased phosphorylation of CREB1 protein] (PMID 31161640)
- the compound promotes the reaction [Imipramine results in increased expression of CREB1 mRNA] (PMID 8601816)
- the compound promotes the reaction [Nitroprusside results in increased phosphorylation of CREB1 protein] (PMID 18276108)
- the compound inhibits the reaction [sephadex results in increased expression of EPX protein] (PMID 10850854)
- the compound promotes the reaction [FSHB protein results in increased expression of STAR mRNA] (PMID 25253736)
- the compound inhibits the reaction [Cyclophosphamide results in increased expression of IL1B mRNA] (PMID 18710439)
- [Colforsin co-treated with the compound co-treated with Picrotoxin] results in increased phosphorylation of MAPK1 protein (PMID 35137321)
- Dieldrin promotes the reaction [[Colforsin co-treated with the compound co-treated with Picrotoxin] results in increased phosphorylation of MAPK1 protein] (PMID 35137321)
- [Colforsin co-treated with the compound co-treated with Picrotoxin] results in increased phosphorylation of MAPK3 protein (PMID 35137321)
- Dieldrin promotes the reaction [[Colforsin co-treated with the compound co-treated with Picrotoxin] results in increased phosphorylation of MAPK3 protein] (PMID 35137321)
- the compound inhibits the reaction [Cyclophosphamide results in increased activity of MPO protein] (PMID 18710439)
- the compound inhibits the reaction [Indomethacin results in increased activity of MPO protein] (PMID 14567935)
- the compound inhibits the reaction [Cyclophosphamide results in increased expression of NOS2 mRNA] (PMID 18710439)
- the compound inhibits the reaction [Cyclophosphamide results in increased expression of NOS2 protein] (PMID 18710439)
- the compound inhibits the reaction [Manganese results in increased expression of PDE4B protein] (PMID 31161640)
- the compound affects the reaction [Colforsin results in increased activity of RAP1A protein] (PMID 10908723)
- the compound affects the reaction [Colforsin results in increased activity of RAP1B protein] (PMID 10908723)
- the compound inhibits the reaction [Oxygen results in increased expression of SPP1 mRNA] (PMID 18941502)
- the compound inhibits the reaction [Oxygen results in increased expression of SPP1 protein] (PMID 18941502)
- the compound inhibits the reaction [Cyclophosphamide results in increased expression of TNF mRNA] (PMID 18710439)

Effects on cell and tissue processes:
- [Colforsin co-treated with the compound co-treated with Picrotoxin] results in increased activation of protein kinase B activity, in Hippocampus (PMID 35137321)
- the compound promotes the reaction [FSHB protein results in increased activation of protein kinase B activity], in Granulosa Cells, Cells, Cultured (PMID 25253736)
- 2-(4-morpholinyl)-8-phenyl-4H-1-benzopyran-4-one inhibits the reaction [the compound inhibits the reaction [Nitroprusside results in increased apoptotic process]], in Embryo, Mammalian, Heart, Cell Line (PMID 18276108)
- 2-(4-morpholinyl)-8-phenyl-4H-1-benzopyran-4-one inhibits the reaction [the compound inhibits the reaction [Nitroprusside results in increased apoptotic process]], in Myocytes, Cardiac, Cell Line (PMID 18276108)
- N-(2-(4-bromocinnamylamino)ethyl)-5-isoquinolinesulfonamide inhibits the reaction [the compound inhibits the reaction [Nitroprusside results in increased apoptotic process]], in Embryo, Mammalian, Heart, Cell Line (PMID 18276108)
- N-(2-(4-bromocinnamylamino)ethyl)-5-isoquinolinesulfonamide inhibits the reaction [the compound inhibits the reaction [Nitroprusside results in increased apoptotic process]], in Myocytes, Cardiac, Cell Line (PMID 18276108)
- RAPGEF3 mutant form inhibits the reaction [the compound inhibits the reaction [Nitroprusside results in increased apoptotic process]], in Embryo, Mammalian, Heart, Cell Line (PMID 18276108)
- RAPGEF3 mutant form inhibits the reaction [the compound inhibits the reaction [Nitroprusside results in increased apoptotic process]], in Myocytes, Cardiac, Cell Line (PMID 18276108)
- the compound inhibits the reaction [Manganese results in increased apoptotic process], in PC12 Cells (PMID 31161640)
- the compound inhibits the reaction [Nitroprusside results in increased apoptotic process], in Embryo, Mammalian, Heart, Cell Line (PMID 18276108)
- the compound inhibits the reaction [Nitroprusside results in increased apoptotic process], in Myocytes, Cardiac, Cell Line (PMID 18276108)
- [the compound co-treated with Colforsin] affects ATP metabolic process, in Neuroglia, Cell Line, Tumor, Intracellular Space (PMID 31195342)
- [[the compound co-treated with Colforsin] affects ATP metabolic process] which results in increased abundance of Adenosine Triphosphate, in Neuroglia, Cell Line, Tumor, Intracellular Space (PMID 31195342)
- [the compound co-treated with Pentoxifylline] inhibits the reaction [Streptozocin results in decreased behavioral response to pain], in Hand (PMID 37431890)
- the compound inhibits the reaction [Streptozocin results in decreased behavioral response to pain], in Hand (PMID 37431890)
- the compound inhibits the reaction [[Manganese affects cAMP biosynthetic process] which results in decreased abundance of Cyclic AMP], in PC12 Cells (PMID 31161640)
- [the compound co-treated with Pentoxifylline] inhibits the reaction [[Streptozocin affects cAMP metabolic process] which results in decreased abundance of Cyclic AMP], in Ganglia, Spinal, Neurons (PMID 37431890)
- the compound inhibits the reaction [[Streptozocin affects cAMP metabolic process] which results in decreased abundance of Cyclic AMP], in Ganglia, Spinal, Neurons (PMID 37431890)
- the compound inhibits the reaction [lanthanum chloride results in increased cell death], in Brain, Astrocytes, Cells, Cultured (PMID 29264619)
- the compound results in decreased drinking behavior (PMID 26876616)
- the compound results in increased gluconeogenesis, in Hepatocytes (PMID 14577594)
- the compound results in increased glycogen catabolic process, in Hepatocytes (PMID 14577594)
- the compound inhibits the reaction [lanthanum chloride results in decreased glycogen phosphorylase activity], in Brain, Astrocytes, Cells, Cultured (PMID 29264619)
- the compound inhibits the reaction [lanthanum chloride results in decreased lactate biosynthetic process], in Brain, Astrocytes, Cells, Cultured (PMID 29264619)
- [Vardenafil Dihydrochloride co-treated with the compound] results in increased memory (PMID 25896769)
- the compound results in decreased positive regulation of eating behavior (PMID 26876616)
- [Colforsin co-treated with the compound co-treated with Picrotoxin] results in increased positive regulation of long-term synaptic potentiation, in Hippocampus (PMID 35137321)
- [Chlorpyrifos results in increased susceptibility to [Colforsin co-treated with the compound co-treated with Picrotoxin]] which results in increased positive regulation of translation, in Hippocampus (PMID 35137321)
- [the compound co-treated with Pentoxifylline] inhibits the reaction [Streptozocin affects regulation of mitochondrial membrane potential], in Ganglia, Spinal, Neurons, Mitochondria (PMID 37431890)
- the compound inhibits the reaction [Streptozocin affects regulation of mitochondrial membrane potential], in Ganglia, Spinal, Neurons, Mitochondria (PMID 37431890)
- [the compound co-treated with Pentoxifylline] inhibits the reaction [Streptozocin results in increased release of cytochrome c from mitochondria], in Ganglia, Spinal, Neurons, Mitochondria (PMID 37431890)
- the compound inhibits the reaction [Streptozocin results in increased release of cytochrome c from mitochondria], in Ganglia, Spinal, Neurons, Mitochondria (PMID 37431890)

Compound: Rolipram (MeSH D020889)
